Compound: Chloranil
KEGG compound C18933
Also called: p-Chloranil; 2,3,5,6-Tetrachloro-1,4-benzoquinone

Properties:
Formula: C6Cl4O2
Exact mass: 243.8652
Mol weight: 245.87

Reactions:
Pentachlorophenol + Oxygen + NADPH + H+ <=> Chloranil + Cl- + NADP+ + H2O (R03982, EC 1.14.13.50)
Tetrachlorohydroquinone + NAD+ <=> Chloranil + NADH + H+ (R11585, EC 1.1.1.404)

Pathways:
Chlorocyclohexane and chlorobenzene degradation (map00361)
Metabolic pathways (map01100)
Microbial metabolism in diverse environments (map01120)
Chemical carcinogenesis - reactive oxygen species (map05208)

Classification:
Pesticides > Obsolete pesticides > Fungicides > Others

Cross-references:
CAS: 118-75-2
PubChem: 124489605
